RTN4IP1 (Homo sapiens): relations recorded in Comparative Toxicogenomics Database
This database curates links between chemicals and genes. Its gene-to-gene pairs are inferred by rule, often only because both genes are linked to the same chemical, so the cited papers may not show a direct effect.

RTN4IP1 has its expression controlled by NOG [PMID 27188386].
RTN4IP1 has its state changed by AQP7 [PMID 11972053, 32406909]; AQP9 [PMID 11972053, 19341753, 32406909]; AS3MT [PMID 28537708, 32406909]; CTSL [PMID 23968587, 32406909]; GSTO1 [PMID 16930657, 32406909]; PNP [PMID 12928150, 19248796, 32406909]; SLCO1B1 [PMID 16479312, 32406909].
RTN4IP1 is affected by (-)-epigallocatechin 3-gallate [PMID 22079256]; 1-chloro-2,4-dinitrobenzene; CGP 52608 [PMID 28238834]; Copper [PMID 20971185]; N(alpha)-methyl-L-tryptophan [PMID 31054353]; antimycin A [PMID 33512557]; aristolochic acid A [PMID 33212167]; arsenite(3-) [PMID 32406909]; benzo[a]pyrene [PMID 20064835]; benzo[a]pyrene diol epoxide I [PMID 19150397, 20382639]; cadmium atom [PMID 23369406]; copper(II) sulfate [PMID 19549813]; cyclosporin A [PMID 20106945, 25562108]; deguelin [PMID 33512557]; dicrotophos [PMID 28302478]; dioxygen [PMID 26516004]; dorsomorphin [PMID 27188386]; entinostat [PMID 26272509, 27188386]; ethyl methanesulfonate [PMID 23649840]; ivermectin [PMID 32959892]; lead(0) [PMID 22313790]; methyl methanesulfonate [PMID 23649840]; methylparaben [PMID 31745603]; paracetamol [PMID 25704631, 29067470, 33387578]; phenobarbital [PMID 19159669].
RTN4IP1 is affected by phenylmercury acetate [PMID 26272509, 27188386]; picoxystrobin [PMID 33512557]; potassium chromate [PMID 22079256]; quercetin [PMID 21632981]; rotenone [PMID 33512557]; sodium arsenite [PMID 28595984]; temozolomide [PMID 31758290]; urethane [PMID 28818685]; valproic acid [PMID 15901671, 23179753, 25979313, 26272509, 27188386, 29154799]; vorinostat [PMID 27188386].
RTN4IP1 is in a complex with G3BP1; RORA.